enzastaurin
organism not stated, Comparative Toxicogenomics Database, MeSH C504878

Enzastaurin results in decreased activity of protein alternative form:
- PRKCB (PMID 36066426)
